Kinetic measurements of one enzymatic reaction
Bos taurus: aldehyde reductase (EC 1.1.1.21).
  - forward direction; rate law Michaelis-Menten; pH 7.2, 27 °C; Km(4-Fluoro-D-glucose) 0.00054 ± 7e-05 M, concentration(NADPH) 0.00016 M, concentration(4-Fluoro-D-glucose) 0 to 0.0108 M, kcat 0.2633 ± 0.006667 s^-1, Km(4-Fluoro-D-glucose) 3.9e-06 ± 5e-07 M, kcat/Km(4-Fluoro-D-glucose) 6.75e+04 ± 6000 M^-1 s^-1

Reaction: H+ + NADPH + 4-Fluoro-D-glucose <-> NADP+ + 4-Fluoro-D-sorbitol (SABIO-RK)